Reaction: ATP + D-Alanyl-D-methionine + UDP-N-acetylmuramoyl-L-alanyl-D-gamma-glutamyl-meso-2,6-diaminopimelate <-> ADP + Phosphate + UDP-N-acetylmuramoyl-L-alanyl-D-glutamyl-6-carboxy-L-lysyl-D-alanyl-D-methionine (SABIO-RK)
MetaNetX Reaction: MNXR133856

Escherichia coli: UDP-N-acetylmuramoyl-tripeptide---D-alanyl-D-alanine ligase (EC 6.3.2.10), murF (P11880). Source: Molecular basis for vancomycin resistance in Enterococcus faecium BM4147: biosynthesis of a depsipeptide peptidoglycan precursor by vancomycin resistance proteins VanH and VanA (PMID 1931965).
  - UDP-N-acetylmuramoyl-L-alanyl-D-gamma-glutamyl-meso-2,6-diaminopimelate + ATP + D-Alanyl-D-methionine => ADP + Phosphate + UDP-N-acetylmuramoyl-L-alanyl-D-glutamyl-6-carboxy-L-lysyl-D-alanyl-D-methionine; recombinant; pH 8.6, 37 °C; concentration(ATP) 0.001 M, concentration(D-Alanyl-D-methionine) 5e-05 to 0.02 M, Km(D-Alanyl-D-methionine) 0.021 M, kcat/Km(D-Alanyl-D-methionine) 27 M^-1 s^-1, concentration(UDP-N-acetylmuramoyl-L-alanyl-D-gamma-glutamyl-meso-2,6-diaminopimelate) 2.5e-05 M, kcat 0.5667 s^-1